Vtcn1
Organism: Mus musculus
Protein name: V-set domain containing T-cell activation inhibitor 1

Ligands in cell-cell communication lists:
1. Btla (B- and T-lymphocyte attenuator): listed by Baccin 2020, Cain 2020, Skelly 2018; membrane ligand; curators' verdict: not expressed; PMID 12796776
2. E9QNY6: listed by OmniPath ligrecextra; PMID 12796776